Organism: Saccharomyces cerevisiae S288C
Source: CYC2008 curated catalogue

Subunits:
ASK1
DAD1
DAD2
DAD3
DAD4
DAM1
DUO1
HSK3
SPC19
SPC34

Method: Co-purification
References: PMID 15640796

Complex: DASH complex